Lipopolysaccharides (part 35 of 46)
Homo sapiens, Comparative Toxicogenomics Database, MeSH D008070

- [S-(1,2-dichlorovinyl)cysteine co-treated with Lipopolysaccharides] results in decreased expression of SLA mRNA (PMID 35811015)
- S-(1,2-dichlorovinyl)cysteine inhibits the reaction [Lipopolysaccharides results in increased expression of SLAMF1 mRNA] (PMID 35811015)
- [S-(1,2-dichlorovinyl)cysteine co-treated with Lipopolysaccharides] results in decreased expression of SLAMF6 mRNA (PMID 35811015)
- [S-(1,2-dichlorovinyl)cysteine affects the susceptibility to Lipopolysaccharides] which results in increased expression of SLAMF7 mRNA (PMID 35811015)
- [Lipopolysaccharides results in increased expression of SLC11A2 mRNA] which results in decreased uptake of Zinc (PMID 19306086)
- [S-(1,2-dichlorovinyl)cysteine co-treated with Lipopolysaccharides] results in increased expression of SLC12A1 mRNA (PMID 35811015)
- [S-(1,2-dichlorovinyl)cysteine affects the susceptibility to Lipopolysaccharides] which results in increased expression of SLC13A3 mRNA (PMID 35811015)
- [S-(1,2-dichlorovinyl)cysteine co-treated with Lipopolysaccharides] results in increased expression of SLC13A3 mRNA (PMID 35811015)
- [S-(1,2-dichlorovinyl)cysteine co-treated with Lipopolysaccharides] results in increased expression of SLC14A2 mRNA (PMID 35811015)
- [S-(1,2-dichlorovinyl)cysteine affects the susceptibility to Lipopolysaccharides] which results in increased expression of SLC15A3 mRNA (PMID 35811015)
- [S-(1,2-dichlorovinyl)cysteine affects the susceptibility to Lipopolysaccharides] which results in increased expression of SLC16A14 mRNA (PMID 35811015)
- [S-(1,2-dichlorovinyl)cysteine affects the susceptibility to Lipopolysaccharides] which results in increased expression of SLC16A9 mRNA (PMID 35811015)
- [S-(1,2-dichlorovinyl)cysteine affects the susceptibility to Lipopolysaccharides] which results in increased expression of SLC1A2 mRNA (PMID 35811015)
- [S-(1,2-dichlorovinyl)cysteine co-treated with Lipopolysaccharides] results in increased expression of SLC1A2 mRNA (PMID 35811015)
- [S-(1,2-dichlorovinyl)cysteine affects the susceptibility to Lipopolysaccharides] which results in increased expression of SLC1A7 mRNA (PMID 35811015)
- [S-(1,2-dichlorovinyl)cysteine co-treated with Lipopolysaccharides] results in decreased expression of SLC1A7 mRNA (PMID 35811015)
- [Lipopolysaccharides co-treated with Resveratrol] results in decreased expression of SLC20A1 mRNA (PMID 26667767)
- [S-(1,2-dichlorovinyl)cysteine co-treated with Lipopolysaccharides] results in decreased expression of SLC20A1 mRNA (PMID 35811015)
- [S-(1,2-dichlorovinyl)cysteine affects the susceptibility to Lipopolysaccharides] which results in increased expression of SLC22A1 mRNA (PMID 35811015)
- [S-(1,2-dichlorovinyl)cysteine co-treated with Lipopolysaccharides] results in decreased expression of SLC22A16 mRNA (PMID 35811015)
- S-(1,2-dichlorovinyl)cysteine inhibits the reaction [Lipopolysaccharides results in increased expression of SLC22A23 mRNA] (PMID 35811015)
- [S-(1,2-dichlorovinyl)cysteine affects the susceptibility to Lipopolysaccharides] which results in increased expression of SLC22A25 mRNA (PMID 35811015)
- [S-(1,2-dichlorovinyl)cysteine co-treated with Lipopolysaccharides] results in increased expression of SLC22A25 mRNA (PMID 35811015)
- [S-(1,2-dichlorovinyl)cysteine co-treated with Lipopolysaccharides] results in decreased expression of SLC24A3 mRNA (PMID 35811015)
- [S-(1,2-dichlorovinyl)cysteine affects the susceptibility to Lipopolysaccharides] which results in increased expression of SLC25A20 mRNA (PMID 35811015)
- [S-(1,2-dichlorovinyl)cysteine affects the susceptibility to Lipopolysaccharides] which results in increased expression of SLC25A28 mRNA (PMID 35811015)
- [S-(1,2-dichlorovinyl)cysteine affects the susceptibility to Lipopolysaccharides] which results in increased expression of SLC25A4 mRNA (PMID 35811015)
- [S-(1,2-dichlorovinyl)cysteine affects the susceptibility to Lipopolysaccharides] which results in increased expression of SLC26A7 mRNA (PMID 35811015)
- [S-(1,2-dichlorovinyl)cysteine co-treated with Lipopolysaccharides] results in decreased expression of SLC27A3 mRNA (PMID 35811015)
- [S-(1,2-dichlorovinyl)cysteine co-treated with Lipopolysaccharides] results in decreased expression of SLC2A10 mRNA (PMID 35811015)
- [S-(1,2-dichlorovinyl)cysteine co-treated with Lipopolysaccharides] results in decreased expression of SLC2A3 mRNA (PMID 35811015)
- S-(1,2-dichlorovinyl)cysteine inhibits the reaction [Lipopolysaccharides results in increased expression of SLC2A4 mRNA] (PMID 35811015)
- [S-(1,2-dichlorovinyl)cysteine affects the susceptibility to Lipopolysaccharides] which results in increased expression of SLC2A6 mRNA (PMID 35811015)
- [S-(1,2-dichlorovinyl)cysteine co-treated with Lipopolysaccharides] results in increased expression of SLC2A6 mRNA (PMID 35811015)
- S-(1,2-dichlorovinyl)cysteine inhibits the reaction [Lipopolysaccharides results in increased expression of SLC35D3 mRNA] (PMID 35811015)
- [S-(1,2-dichlorovinyl)cysteine affects the susceptibility to Lipopolysaccharides] which results in increased expression of SLC35F1 mRNA (PMID 35811015)
- [S-(1,2-dichlorovinyl)cysteine affects the susceptibility to Lipopolysaccharides] which results in increased expression of SLC35F3 mRNA (PMID 35811015)
- [S-(1,2-dichlorovinyl)cysteine co-treated with Lipopolysaccharides] results in decreased expression of SLC35F3 mRNA (PMID 35811015)
- [S-(1,2-dichlorovinyl)cysteine co-treated with Lipopolysaccharides] results in decreased expression of SLC38A1 mRNA (PMID 35811015)
- S-(1,2-dichlorovinyl)cysteine inhibits the reaction [Lipopolysaccharides results in increased expression of SLC39A14 mRNA] (PMID 35811015)
- diethyl maleate inhibits the reaction [Lipopolysaccharides results in decreased expression of SLC40A1 mRNA] (PMID 21303654)
- [S-(1,2-dichlorovinyl)cysteine affects the susceptibility to Lipopolysaccharides] which results in increased expression of SLC40A1 mRNA (PMID 35811015)
- [S-(1,2-dichlorovinyl)cysteine affects the susceptibility to Lipopolysaccharides] which results in increased expression of SLC41A2 mRNA (PMID 35811015)
- [S-(1,2-dichlorovinyl)cysteine affects the susceptibility to Lipopolysaccharides] which results in increased expression of SLC43A2 mRNA (PMID 35811015)
- [S-(1,2-dichlorovinyl)cysteine co-treated with Lipopolysaccharides] results in increased expression of SLC43A2 mRNA (PMID 35811015)
- [S-(1,2-dichlorovinyl)cysteine co-treated with Lipopolysaccharides] results in decreased expression of SLC44A2 mRNA (PMID 35811015)
- [S-(1,2-dichlorovinyl)cysteine affects the susceptibility to Lipopolysaccharides] which results in increased expression of SLC44A3 mRNA (PMID 35811015)
- [S-(1,2-dichlorovinyl)cysteine affects the susceptibility to Lipopolysaccharides] which results in increased expression of SLC45A3 mRNA (PMID 35811015)
- [S-(1,2-dichlorovinyl)cysteine co-treated with Lipopolysaccharides] results in decreased expression of SLC45A3 mRNA (PMID 35811015)
- [S-(1,2-dichlorovinyl)cysteine affects the susceptibility to Lipopolysaccharides] which results in increased expression of SLC46A1 mRNA (PMID 35811015)
- [S-(1,2-dichlorovinyl)cysteine co-treated with Lipopolysaccharides] results in decreased expression of SLC46A1 mRNA (PMID 35811015)
- [S-(1,2-dichlorovinyl)cysteine affects the susceptibility to Lipopolysaccharides] which results in increased expression of SLC46A2 mRNA (PMID 35811015)
- [S-(1,2-dichlorovinyl)cysteine co-treated with Lipopolysaccharides] results in decreased expression of SLC46A2 mRNA (PMID 35811015)
- [S-(1,2-dichlorovinyl)cysteine affects the susceptibility to Lipopolysaccharides] which results in increased expression of SLC46A3 mRNA (PMID 35811015)
- [S-(1,2-dichlorovinyl)cysteine affects the susceptibility to Lipopolysaccharides] which results in increased expression of SLC48A1 mRNA (PMID 35811015)
- [S-(1,2-dichlorovinyl)cysteine affects the susceptibility to Lipopolysaccharides] which results in increased expression of SLC5A11 mRNA (PMID 35811015)
- [S-(1,2-dichlorovinyl)cysteine co-treated with Lipopolysaccharides] results in increased expression of SLC5A11 mRNA (PMID 35811015)
- [S-(1,2-dichlorovinyl)cysteine affects the susceptibility to Lipopolysaccharides] which results in increased expression of SLC5A4 mRNA (PMID 35811015)
- [S-(1,2-dichlorovinyl)cysteine co-treated with Lipopolysaccharides] results in increased expression of SLC5A4 mRNA (PMID 35811015)
- [Lipopolysaccharides co-treated with Resveratrol] results in increased expression of SLC60A1 mRNA (PMID 26667767)
- S-(1,2-dichlorovinyl)cysteine inhibits the reaction [Lipopolysaccharides results in decreased expression of SLC67A1-AS mRNA] (PMID 35811015)
- [S-(1,2-dichlorovinyl)cysteine affects the susceptibility to Lipopolysaccharides] which results in increased expression of SLC6A11 mRNA (PMID 35811015)
- [S-(1,2-dichlorovinyl)cysteine affects the susceptibility to Lipopolysaccharides] which results in increased expression of SLC6A12 mRNA (PMID 35811015)
- [S-(1,2-dichlorovinyl)cysteine co-treated with Lipopolysaccharides] results in increased expression of SLC6A13 mRNA (PMID 35811015)
- [S-(1,2-dichlorovinyl)cysteine co-treated with Lipopolysaccharides] results in increased expression of SLC7A11 mRNA (PMID 35811015)
- S-(1,2-dichlorovinyl)cysteine promotes the reaction [Lipopolysaccharides results in increased expression of SLC7A11 mRNA] (PMID 35811015)
- [S-(1,2-dichlorovinyl)cysteine co-treated with Lipopolysaccharides] results in increased expression of SLC7A11-AS1 mRNA (PMID 35811015)
- S-(1,2-dichlorovinyl)cysteine promotes the reaction [Lipopolysaccharides results in increased expression of SLC7A11-AS1 mRNA] (PMID 35811015)
- [S-(1,2-dichlorovinyl)cysteine affects the susceptibility to Lipopolysaccharides] which results in increased expression of SLC7A14-AS1 mRNA (PMID 35811015)
- [S-(1,2-dichlorovinyl)cysteine co-treated with Lipopolysaccharides] results in increased expression of SLC7A14-AS1 mRNA (PMID 35811015)
- S-(1,2-dichlorovinyl)cysteine inhibits the reaction [Lipopolysaccharides results in increased expression of SLC7A2 mRNA] (PMID 35811015)
- [Lipopolysaccharides co-treated with Resveratrol] results in decreased expression of SLC7A6 mRNA (PMID 26667767)
- [S-(1,2-dichlorovinyl)cysteine affects the susceptibility to Lipopolysaccharides] which results in increased expression of SLC7A8 mRNA (PMID 35811015)
- [S-(1,2-dichlorovinyl)cysteine co-treated with Lipopolysaccharides] results in decreased expression of SLC8A1 mRNA (PMID 35811015)
- [S-(1,2-dichlorovinyl)cysteine affects the susceptibility to Lipopolysaccharides] which results in increased expression of SLC9A2 mRNA (PMID 35811015)
- [S-(1,2-dichlorovinyl)cysteine affects the susceptibility to Lipopolysaccharides] which results in increased expression of SLC9A4 mRNA (PMID 35811015)
- [S-(1,2-dichlorovinyl)cysteine co-treated with Lipopolysaccharides] results in increased expression of SLC9A4 mRNA (PMID 35811015)
- [S-(1,2-dichlorovinyl)cysteine co-treated with Lipopolysaccharides] results in decreased expression of SLC9A7P1 mRNA (PMID 35811015)
- S-(1,2-dichlorovinyl)cysteine promotes the reaction [Lipopolysaccharides results in decreased expression of SLC9A7P1 mRNA] (PMID 35811015)
- Rifampin inhibits the reaction [Lipopolysaccharides results in increased expression of SLCO2B1 mRNA] (PMID 38423481)
- [S-(1,2-dichlorovinyl)cysteine affects the susceptibility to Lipopolysaccharides] which results in increased expression of SLCO2B1 mRNA (PMID 35811015)
- [S-(1,2-dichlorovinyl)cysteine affects the susceptibility to Lipopolysaccharides] which results in increased expression of SLCO3A1 mRNA (PMID 35811015)
- [S-(1,2-dichlorovinyl)cysteine affects the susceptibility to Lipopolysaccharides] which results in increased expression of SLCO4C1 mRNA (PMID 35811015)
- [S-(1,2-dichlorovinyl)cysteine affects the susceptibility to Lipopolysaccharides] which results in increased expression of SLCO5A1 mRNA (PMID 35811015)
- [S-(1,2-dichlorovinyl)cysteine co-treated with Lipopolysaccharides] results in increased expression of SLCO5A1 mRNA (PMID 35811015)
- [S-(1,2-dichlorovinyl)cysteine co-treated with Lipopolysaccharides] results in decreased expression of SLFN12 mRNA (PMID 35811015)
- S-(1,2-dichlorovinyl)cysteine inhibits the reaction [Lipopolysaccharides results in decreased expression of SLFN12L mRNA] (PMID 35811015)
- [S-(1,2-dichlorovinyl)cysteine co-treated with Lipopolysaccharides] results in decreased expression of SLITRK5 mRNA (PMID 35811015)
- S-(1,2-dichlorovinyl)cysteine inhibits the reaction [Lipopolysaccharides results in increased expression of SMAD1 mRNA] (PMID 35811015)
- Lipopolysaccharides inhibits the reaction [Propofol results in decreased expression of SMAD2 mRNA] (PMID 35953652)
- Lipopolysaccharides inhibits the reaction [Sevoflurane results in decreased expression of SMAD2 mRNA] (PMID 35953652)
- [S-(1,2-dichlorovinyl)cysteine co-treated with Lipopolysaccharides] results in decreased expression of SMAGP mRNA (PMID 35811015)
- [S-(1,2-dichlorovinyl)cysteine affects the susceptibility to Lipopolysaccharides] which results in increased expression of SMC2-DT mRNA (PMID 35811015)
- [S-(1,2-dichlorovinyl)cysteine affects the susceptibility to Lipopolysaccharides] which results in increased expression of SMIM10 mRNA (PMID 35811015)
- [S-(1,2-dichlorovinyl)cysteine affects the susceptibility to Lipopolysaccharides] which results in increased expression of SMIM2 mRNA (PMID 35811015)
- [S-(1,2-dichlorovinyl)cysteine co-treated with Lipopolysaccharides] results in increased expression of SMIM2 mRNA (PMID 35811015)
- SMIM20 protein modified form inhibits the reaction [Lipopolysaccharides results in increased expression of TLR4 mRNA] (PMID 32017913)
- SMIM20 protein modified form inhibits the reaction [Lipopolysaccharides results in increased expression of TLR4 protein] (PMID 32017913)
- SMIM20 protein modified form inhibits the reaction [Lipopolysaccharides results in increased expression of VCAM1 mRNA] (PMID 32017913)
- SMIM20 protein modified form inhibits the reaction [Lipopolysaccharides results in increased expression of VCAM1 protein] (PMID 32017913)
- [S-(1,2-dichlorovinyl)cysteine affects the susceptibility to Lipopolysaccharides] which results in increased expression of SMIM32 mRNA (PMID 35811015)
- [S-(1,2-dichlorovinyl)cysteine co-treated with Lipopolysaccharides] results in decreased expression of SMIM32 mRNA (PMID 35811015)
- [S-(1,2-dichlorovinyl)cysteine affects the susceptibility to Lipopolysaccharides] which results in increased expression of SMIM38 mRNA (PMID 35811015)
- [S-(1,2-dichlorovinyl)cysteine co-treated with Lipopolysaccharides] results in increased expression of SMIM38 mRNA (PMID 35811015)
- [S-(1,2-dichlorovinyl)cysteine affects the susceptibility to Lipopolysaccharides] which results in increased expression of SMPD3 mRNA (PMID 35811015)
- [S-(1,2-dichlorovinyl)cysteine affects the susceptibility to Lipopolysaccharides] which results in increased expression of SNAI2 mRNA (PMID 35811015)
- [S-(1,2-dichlorovinyl)cysteine co-treated with Lipopolysaccharides] results in increased expression of SNAI2 mRNA (PMID 35811015)
- [S-(1,2-dichlorovinyl)cysteine affects the susceptibility to Lipopolysaccharides] which results in increased expression of SNAI3 mRNA (PMID 35811015)
- [S-(1,2-dichlorovinyl)cysteine co-treated with Lipopolysaccharides] results in decreased expression of SNAI3 mRNA (PMID 35811015)
- [S-(1,2-dichlorovinyl)cysteine affects the susceptibility to Lipopolysaccharides] which results in increased expression of SNAP23P1 mRNA (PMID 35811015)
- Plant Extracts affects the reaction [Lipopolysaccharides affects the expression of SNAP25 mRNA] (PMID 28070326)
- [S-(1,2-dichlorovinyl)cysteine affects the susceptibility to Lipopolysaccharides] which results in increased expression of SNAP25 mRNA (PMID 35811015)
- SNHG14 mRNA promotes the reaction [Lipopolysaccharides results in increased expression of TNF protein] (PMID 34529319)
- [S-(1,2-dichlorovinyl)cysteine affects the susceptibility to Lipopolysaccharides] which results in increased expression of SNHG15 mRNA (PMID 35811015)
- [Lipopolysaccharides co-treated with Resveratrol] results in increased expression of SNHG8 mRNA (PMID 26667767)
- [S-(1,2-dichlorovinyl)cysteine affects the susceptibility to Lipopolysaccharides] which results in increased expression of SNN mRNA (PMID 35811015)
- [S-(1,2-dichlorovinyl)cysteine co-treated with Lipopolysaccharides] results in increased expression of SNN mRNA (PMID 35811015)
- [S-(1,2-dichlorovinyl)cysteine affects the susceptibility to Lipopolysaccharides] which results in increased expression of SNORA14B mRNA (PMID 35811015)
- [S-(1,2-dichlorovinyl)cysteine co-treated with Lipopolysaccharides] results in increased expression of SNORA14B mRNA (PMID 35811015)
- [Lipopolysaccharides co-treated with Resveratrol] results in increased expression of SNORA20 mRNA (PMID 26667767)
- [Lipopolysaccharides co-treated with Resveratrol] results in increased expression of SNORA54 mRNA (PMID 26667767)
- [Lipopolysaccharides co-treated with Resveratrol] results in increased expression of SNORA64 mRNA (PMID 26667767)
- [Lipopolysaccharides co-treated with Resveratrol] results in increased expression of SNORA72 mRNA (PMID 26667767)
- [Lipopolysaccharides co-treated with Resveratrol] results in increased expression of SNORD103C mRNA (PMID 26667767)
- [S-(1,2-dichlorovinyl)cysteine affects the susceptibility to Lipopolysaccharides] which results in increased expression of SNORD11 mRNA (PMID 35811015)
- [S-(1,2-dichlorovinyl)cysteine co-treated with Lipopolysaccharides] results in increased expression of SNORD11 mRNA (PMID 35811015)
- [Lipopolysaccharides co-treated with Resveratrol] results in increased expression of SNORD14C mRNA (PMID 26667767)
- [Lipopolysaccharides co-treated with Resveratrol] results in increased expression of SNORD15A mRNA (PMID 26667767)
- [S-(1,2-dichlorovinyl)cysteine affects the susceptibility to Lipopolysaccharides] which results in increased expression of SNORD20 mRNA (PMID 35811015)
- [Lipopolysaccharides co-treated with Resveratrol] results in increased expression of SNORD22 mRNA (PMID 26667767)
- [S-(1,2-dichlorovinyl)cysteine affects the susceptibility to Lipopolysaccharides] which results in increased expression of SNORD3B-2 mRNA (PMID 35811015)
- [Lipopolysaccharides co-treated with Resveratrol] results in increased expression of SNORD46 mRNA (PMID 26667767)
- [Lipopolysaccharides co-treated with Resveratrol] results in increased expression of SNORD56 mRNA (PMID 26667767)
- [Lipopolysaccharides co-treated with Resveratrol] results in increased expression of SNORD59A mRNA (PMID 26667767)
- [Lipopolysaccharides co-treated with Resveratrol] results in increased expression of SNORD61 mRNA (PMID 26667767)
- [S-(1,2-dichlorovinyl)cysteine affects the susceptibility to Lipopolysaccharides] which results in increased expression of SNORD63 mRNA (PMID 35811015)
- [S-(1,2-dichlorovinyl)cysteine co-treated with Lipopolysaccharides] results in increased expression of SNORD63 mRNA (PMID 35811015)
- [S-(1,2-dichlorovinyl)cysteine affects the susceptibility to Lipopolysaccharides] which results in increased expression of SNORD72 mRNA (PMID 35811015)
- [Lipopolysaccharides co-treated with Resveratrol] results in increased expression of SNORD87 mRNA (PMID 26667767)
- [S-(1,2-dichlorovinyl)cysteine affects the susceptibility to Lipopolysaccharides] which results in increased expression of SNORD89 mRNA (PMID 35811015)
- [S-(1,2-dichlorovinyl)cysteine affects the susceptibility to Lipopolysaccharides] which results in increased expression of SNORD93 mRNA (PMID 35811015)
- [S-(1,2-dichlorovinyl)cysteine co-treated with Lipopolysaccharides] results in decreased expression of SNX10 mRNA (PMID 35811015)
- [S-(1,2-dichlorovinyl)cysteine affects the susceptibility to Lipopolysaccharides] which results in increased expression of SNX18 mRNA (PMID 35811015)
- [S-(1,2-dichlorovinyl)cysteine affects the susceptibility to Lipopolysaccharides] which results in increased expression of SNX18P3 mRNA (PMID 35811015)
- [S-(1,2-dichlorovinyl)cysteine co-treated with Lipopolysaccharides] results in increased expression of SNX18P3 mRNA (PMID 35811015)
- [S-(1,2-dichlorovinyl)cysteine affects the susceptibility to Lipopolysaccharides] which results in increased expression of SNX30 mRNA (PMID 35811015)
- [S-(1,2-dichlorovinyl)cysteine co-treated with Lipopolysaccharides] results in decreased expression of SNX30 mRNA (PMID 35811015)
- [S-(1,2-dichlorovinyl)cysteine affects the susceptibility to Lipopolysaccharides] which results in increased expression of SNX31 mRNA (PMID 35811015)
- [S-(1,2-dichlorovinyl)cysteine affects the susceptibility to Lipopolysaccharides] which results in increased expression of SOAT2 mRNA (PMID 35811015)
- [S-(1,2-dichlorovinyl)cysteine affects the susceptibility to Lipopolysaccharides] which results in increased expression of SOCS1 mRNA (PMID 35811015)
- [S-(1,2-dichlorovinyl)cysteine co-treated with Lipopolysaccharides] results in increased expression of SOCS1 mRNA (PMID 35811015)
- (+)-JQ1 compound inhibits the reaction [Lipopolysaccharides results in increased expression of SOCS2 mRNA] (PMID 25725100)
- S-(1,2-dichlorovinyl)cysteine inhibits the reaction [Lipopolysaccharides results in increased expression of SOCS2 mRNA] (PMID 35811015)
- (+)-JQ1 compound inhibits the reaction [Lipopolysaccharides results in increased expression of SOCS3 mRNA] (PMID 25725100)
- [S-(1,2-dichlorovinyl)cysteine co-treated with Lipopolysaccharides] results in increased expression of SOCS3 mRNA (PMID 35811015)
- S-(1,2-dichlorovinyl)cysteine inhibits the reaction [Lipopolysaccharides results in increased expression of SOCS3 mRNA] (PMID 35811015)
- Plant Extracts affects the reaction [Lipopolysaccharides affects the expression of SOD1 mRNA] (PMID 28070326)
- [Acetaminophen co-treated with Lipopolysaccharides] results in increased expression of SOD2 mRNA (PMID 31059760)
- Berberine promotes the reaction [Lipopolysaccharides results in increased expression of SOD2 mRNA] (PMID 40010574)
- Berberine promotes the reaction [Lipopolysaccharides results in increased expression of SOD2 protein] (PMID 40010574)
- [Dehydroascorbic Acid co-treated with Lipopolysaccharides] results in increased expression of SOD2 protein (PMID 20166893)
- Gliotoxin inhibits the reaction [Lipopolysaccharides results in increased expression of SOD2 mRNA] (PMID 10653605)
- pyrrolidine dithiocarbamic acid inhibits the reaction [Lipopolysaccharides results in increased expression of SOD2 mRNA] (PMID 10653605)
- [S-(1,2-dichlorovinyl)cysteine affects the susceptibility to Lipopolysaccharides] which results in increased expression of SOD2 mRNA (PMID 35811015)
- [S-(1,2-dichlorovinyl)cysteine co-treated with Lipopolysaccharides] results in increased expression of SOD2 mRNA (PMID 35811015)
- S-(1,2-dichlorovinyl)cysteine inhibits the reaction [Lipopolysaccharides results in decreased expression of SOD2-OT1 mRNA] (PMID 35811015)
- [S-(1,2-dichlorovinyl)cysteine co-treated with Lipopolysaccharides] results in increased expression of SORBS1 mRNA (PMID 35811015)
- [S-(1,2-dichlorovinyl)cysteine affects the susceptibility to Lipopolysaccharides] which results in increased expression of SORL1 mRNA (PMID 35811015)
- [S-(1,2-dichlorovinyl)cysteine co-treated with Lipopolysaccharides] results in decreased expression of SORL1 mRNA (PMID 35811015)
- [S-(1,2-dichlorovinyl)cysteine co-treated with Lipopolysaccharides] results in decreased expression of SORT1 mRNA (PMID 35811015)
- [S-(1,2-dichlorovinyl)cysteine co-treated with Lipopolysaccharides] results in increased expression of SOX2-OT mRNA (PMID 35811015)
- [S-(1,2-dichlorovinyl)cysteine co-treated with Lipopolysaccharides] results in increased expression of SOX30 mRNA (PMID 35811015)
- [S-(1,2-dichlorovinyl)cysteine affects the susceptibility to Lipopolysaccharides] which results in increased expression of SOX7 mRNA (PMID 35811015)
- trichostatin A inhibits the reaction [Lipopolysaccharides results in increased expression of SP1 mRNA] (PMID 21911040)
- [S-(1,2-dichlorovinyl)cysteine affects the susceptibility to Lipopolysaccharides] which results in increased expression of SP110 mRNA (PMID 35811015)
- [S-(1,2-dichlorovinyl)cysteine affects the susceptibility to Lipopolysaccharides] which results in increased expression of SP6 mRNA (PMID 35811015)
- [S-(1,2-dichlorovinyl)cysteine co-treated with Lipopolysaccharides] results in decreased expression of SP6 mRNA (PMID 35811015)
- [S-(1,2-dichlorovinyl)cysteine co-treated with Lipopolysaccharides] results in increased expression of SP8 mRNA (PMID 35811015)
- S-(1,2-dichlorovinyl)cysteine inhibits the reaction [Lipopolysaccharides results in increased expression of SP8 mRNA] (PMID 35811015)
- [S-(1,2-dichlorovinyl)cysteine affects the susceptibility to Lipopolysaccharides] which results in increased expression of SPAAR mRNA (PMID 35811015)
- [S-(1,2-dichlorovinyl)cysteine co-treated with Lipopolysaccharides] results in increased expression of SPAAR mRNA (PMID 35811015)
- [Lipopolysaccharides co-treated with Resveratrol] results in decreased expression of SPAG1 mRNA (PMID 26667767)
- [S-(1,2-dichlorovinyl)cysteine affects the susceptibility to Lipopolysaccharides] which results in increased expression of SPAG16 mRNA (PMID 35811015)
- [S-(1,2-dichlorovinyl)cysteine affects the susceptibility to Lipopolysaccharides] which results in increased expression of SPAG9 mRNA (PMID 35811015)
- [S-(1,2-dichlorovinyl)cysteine affects the susceptibility to Lipopolysaccharides] which results in increased expression of SPATA12 mRNA (PMID 35811015)
- [S-(1,2-dichlorovinyl)cysteine affects the susceptibility to Lipopolysaccharides] which results in increased expression of SPATA13-AS1 mRNA (PMID 35811015)
- [S-(1,2-dichlorovinyl)cysteine affects the susceptibility to Lipopolysaccharides] which results in increased expression of SPATA17 mRNA (PMID 35811015)
- [S-(1,2-dichlorovinyl)cysteine affects the susceptibility to Lipopolysaccharides] which results in increased expression of SPATA31E1 mRNA (PMID 35811015)
- [S-(1,2-dichlorovinyl)cysteine co-treated with Lipopolysaccharides] results in increased expression of SPATA31E1 mRNA (PMID 35811015)
- [S-(1,2-dichlorovinyl)cysteine affects the susceptibility to Lipopolysaccharides] which results in increased expression of SPATA41 mRNA (PMID 35811015)
- [S-(1,2-dichlorovinyl)cysteine affects the susceptibility to Lipopolysaccharides] which results in increased expression of SPATA45 mRNA (PMID 35811015)
- [S-(1,2-dichlorovinyl)cysteine affects the susceptibility to Lipopolysaccharides] which results in increased expression of SPECC1 mRNA (PMID 35811015)
- [S-(1,2-dichlorovinyl)cysteine co-treated with Lipopolysaccharides] results in decreased expression of SPECC1 mRNA (PMID 35811015)
- [S-(1,2-dichlorovinyl)cysteine affects the susceptibility to Lipopolysaccharides] which results in increased expression of SPECC1P1 mRNA (PMID 35811015)
- kaempferol inhibits the reaction [Lipopolysaccharides results in decreased expression of SPHK1 protein] (PMID 36243145)
- [S-(1,2-dichlorovinyl)cysteine affects the susceptibility to Lipopolysaccharides] which results in increased expression of SPN mRNA (PMID 35811015)
- [S-(1,2-dichlorovinyl)cysteine co-treated with Lipopolysaccharides] results in decreased expression of SPN mRNA (PMID 35811015)
- [S-(1,2-dichlorovinyl)cysteine affects the susceptibility to Lipopolysaccharides] which results in increased expression of SPNS2 mRNA (PMID 35811015)
- [S-(1,2-dichlorovinyl)cysteine co-treated with Lipopolysaccharides] results in decreased expression of SPNS2 mRNA (PMID 35811015)
- [S-(1,2-dichlorovinyl)cysteine co-treated with Lipopolysaccharides] results in increased expression of SPOCK2 mRNA (PMID 35811015)
- [S-(1,2-dichlorovinyl)cysteine affects the susceptibility to Lipopolysaccharides] which results in increased expression of SPON2 mRNA (PMID 35811015)
- [Aluminum Oxide co-treated with Nanotubes, Carbon] inhibits the reaction [Lipopolysaccharides results in increased secretion of SPP1 protein] (PMID 25216247)
- Aluminum Oxide inhibits the reaction [Lipopolysaccharides results in increased secretion of SPP1 protein] (PMID 25216247)
- Soot promotes the reaction [Lipopolysaccharides results in increased secretion of SPP1 protein] (PMID 25216247)
- [S-(1,2-dichlorovinyl)cysteine co-treated with Lipopolysaccharides] results in decreased expression of SPRED1 mRNA (PMID 35811015)
- S-(1,2-dichlorovinyl)cysteine promotes the reaction [Lipopolysaccharides results in decreased expression of SPRED1 mRNA] (PMID 35811015)
- S-(1,2-dichlorovinyl)cysteine inhibits the reaction [Lipopolysaccharides results in increased expression of SPRR2D mRNA] (PMID 35811015)
- Resveratrol inhibits the reaction [Lipopolysaccharides results in increased expression of SPRY1 mRNA] (PMID 26667767)
- [S-(1,2-dichlorovinyl)cysteine co-treated with Lipopolysaccharides] results in decreased expression of SPRY2 mRNA (PMID 35811015)
- [S-(1,2-dichlorovinyl)cysteine affects the susceptibility to Lipopolysaccharides] which results in increased expression of SPSB4 mRNA (PMID 35811015)
- [S-(1,2-dichlorovinyl)cysteine affects the susceptibility to Lipopolysaccharides] which results in increased expression of SPTA1 mRNA (PMID 35811015)
- [S-(1,2-dichlorovinyl)cysteine co-treated with Lipopolysaccharides] results in increased expression of SPTA1 mRNA (PMID 35811015)
- [Lipopolysaccharides co-treated with Resveratrol] results in decreased expression of SPTBN1 mRNA (PMID 26667767)
- [S-(1,2-dichlorovinyl)cysteine affects the susceptibility to Lipopolysaccharides] which results in increased expression of SPTSSB mRNA (PMID 35811015)
